MNXR144690: Lipid composition reaction (B. subtilis)

Reaction: Lipid composition of B. subtilis = 0.005699 Phosphatidylglycerol ditetradecanoyl + 0.01816 phosphatidylethanolamine ditetradecanoyl + 0.07327 1,2-dihexadecanoyl-sn-glycero-3-phosphoethanolamine + 0.03982 Dianteisoheptadecanoylphosphatidylglycerol + 0.07776 Dianteisopentadecanoylphosphatidylglycerol + 0.01694 Diisoheptadecanoylphosphatidylglycerol + 0.01074 Diisohexadecanoylphosphatidylglycerol + 0.04589 Diisopentadecanoylphosphatidylglycerol + 0.002726 Diisotetradecanoylphosphatidylglycerol + 0.001028 Anteisoheptadecanoylcardiolipin (B. subtilis) + 0.002019 Anteisopentadecanoylcardiolipin (B. subtilis) + 0.02515 Diglucosyl-1,2 dianteisoheptadecanoylglycerol + 0.04838 Diglucosyl-1,2 dianteisopentadecanoylglycerol + 0.0107 Diglucosyl-1,2 diisoheptadecanoylglycerol + 0.006735 Diglucosyl-1,2 diisohexadecanoylglycerol + 0.02855 Diglucosyl-1,2 diisopentadecanoylglycerol + 0.001682 Diglucosyl-1,2 diisotetradecanoylglycerol + 0.003517 Diglucosyl-1,2 dimyristoylglycerol + 0.01447 Diglucosyl-1,2 dipalmitoylglycerol + 0.004989 Diglucosyl-1,2 distearoylglycerol + 0.0004375 Isoheptadecanoylcardiolipin (B. subtilis) + 0.0002781 Isohexadecanoylcardiolipin (B. subtilis) + 0.001192 Isopentadecanoylcardiolipin (B. subtilis) + 0.0001484 Myristoylcardiolipin (B. subtilis) + 0.0005977 Palmitoylcardiolipin (B. subtilis) + 0.0002022 Stearoylcardiolipin (B. subtilis) + 0.1262 Dianteisoheptadecanoylphosphatidylethanolamine + 0.2473 Dianteisopentadecanoylphosphatidylethanolamine + 0.05369 Diisoheptadecanoylphosphatidylethanolamine + 0.0341 Diisohexadecanoylphosphatidylethanolamine + 0.1459 Diisopentadecanoylphosphatidylethanolamine + 0.008684 Diisotetradecanoylphosphatidylethanolamine + 0.02483 phosphatidylethanolamine dioctadecanoyl + 0.02308 Phosphatidylglycerol dihexadecanoyl + 0.007846 Phosphatidylglycerol dioctadecanoyl + 0.01931 Monoglucosyl-1,2 dianteisoheptadecanoylglycerol + 0.03768 Monoglucosyl-1,2 dianteisopentadecanoylglycerol + 0.008216 Monoglucosyl-1,2 diisoheptadecanoylglycerol + 0.005208 Monoglucosyl-1,2 diisohexadecanoylglycerol + 0.02224 Monoglucosyl-1,2 diisopentadecanoylglycerol + 0.00132 Monoglucosyl-1,2 diisotetradecanoylglycerol + 0.00276 Monoglucosyl-1,2 dimyristoylglycerol + 0.01119 Monoglucosyl-1,2 dipalmitoylglycerol + 0.003807 Monoglucosyl-1,2 distearoylglycerol + 0.004935 Anteisoheptadecanoyllysylphophatidylglycerol + 0.009523 Anteisopentadecanoyllysylphophatidylglycerol + 0.0021 Isoheptadecanoyllysylphophatidylglycerol + 0.001324 Isohexadecanoyllysylphophatidylglycerol + 0.005621 Isopentadecanoyllysylphophatidylglycerol + 0.0003316 Isotetradecanoyllysylphophatidylglycerol + 0.0006934 Myristoyllysylphophatidylglycerol + 0.002845 Palmitoyllysylphophatidylglycerol + 0.0009777 Stearoyllysylphophatidylglycerol + 0.0152 Triglucosyl-1,2 dianteisoheptadecanoylglycerol + 0.02897 Triglucosyl-1,2 dianteisopentadecanoylglycerol + 0.006468 Triglucosyl-1,2 diisoheptadecanoylglycerol + 0.004053 Triglucosyl-1,2 diisohexadecanoylglycerol + 0.0171 Triglucosyl-1,2 diisopentadecanoylglycerol + 0.001002 Triglucosyl-1,2 diisotetradecanoylglycerol + 0.002095 Triglucosyl-1,2 dimyristoylglycerol + 0.008709 Triglucosyl-1,2 dipalmitoylglycerol + 0.003029 Triglucosyl-1,2 distearoylglycerol
Not balanced or not checked.
Compounds:
- Lipid composition of B. subtilis (MNXM12118; seedM:cpd15800)
- Phosphatidylglycerol ditetradecanoyl (MNXM145672; seedM:cpd15536)
- phosphatidylethanolamine ditetradecanoyl (MNXM162700; seedM:cpd15529)
- 1,2-dihexadecanoyl-sn-glycero-3-phosphoethanolamine (MNXM32178; chebi:73005), C37H74NO8P, charge 0, SMILES CCCCCCCCCCCCCCCC(=O)OC[C@H](COP(=O)([O-])OCC[NH3+])OC(=O)CCCCCCCCCCCCCCC
- Dianteisoheptadecanoylphosphatidylglycerol (MNXM5124; seedM:cpd15723)
- Dianteisopentadecanoylphosphatidylglycerol (MNXM5125; seedM:cpd15726)
- Diisoheptadecanoylphosphatidylglycerol (MNXM5129; seedM:cpd15722)
- Diisohexadecanoylphosphatidylglycerol (MNXM5130; seedM:cpd15727)
- Diisopentadecanoylphosphatidylglycerol (MNXM5131; seedM:cpd15725)
- Diisotetradecanoylphosphatidylglycerol (MNXM5132; seedM:cpd15724)
- Anteisoheptadecanoylcardiolipin (B. subtilis) (MNXM6175; seedM:cpd15795)
- Anteisopentadecanoylcardiolipin (B. subtilis) (MNXM6176; seedM:cpd15798)
- Diglucosyl-1,2 dianteisoheptadecanoylglycerol (MNXM6240; seedM:cpd15732)
- Diglucosyl-1,2 dianteisopentadecanoylglycerol (MNXM6241; seedM:cpd15735)
- Diglucosyl-1,2 diisoheptadecanoylglycerol (MNXM6242; seedM:cpd15731)
- Diglucosyl-1,2 diisohexadecanoylglycerol (MNXM6243; seedM:cpd15736)
- Diglucosyl-1,2 diisopentadecanoylglycerol (MNXM6244; seedM:cpd15734)
- Diglucosyl-1,2 diisotetradecanoylglycerol (MNXM6245; seedM:cpd15733)
- Diglucosyl-1,2 dimyristoylglycerol (MNXM6246; seedM:cpd15729)
- Diglucosyl-1,2 dipalmitoylglycerol (MNXM6247; seedM:cpd15728)
- Diglucosyl-1,2 distearoylglycerol (MNXM6248; seedM:cpd15730)
- Isoheptadecanoylcardiolipin (B. subtilis) (MNXM6297; seedM:cpd15794)
- Isohexadecanoylcardiolipin (B. subtilis) (MNXM6298; seedM:cpd15799)
- Isopentadecanoylcardiolipin (B. subtilis) (MNXM6301; seedM:cpd15797)
- Myristoylcardiolipin (B. subtilis) (MNXM6335; seedM:cpd15792)
- Palmitoylcardiolipin (B. subtilis) (MNXM6370; seedM:cpd15791)
- Stearoylcardiolipin (B. subtilis) (MNXM6440; seedM:cpd15793)
- Dianteisoheptadecanoylphosphatidylethanolamine (MNXM7294; seedM:cpd15696)
- Dianteisopentadecanoylphosphatidylethanolamine (MNXM7295; seedM:cpd15699)
- Diisoheptadecanoylphosphatidylethanolamine (MNXM7305; seedM:cpd15695)
- Diisohexadecanoylphosphatidylethanolamine (MNXM7306; seedM:cpd15700)
- Diisopentadecanoylphosphatidylethanolamine (MNXM7307; seedM:cpd15698)
- Diisotetradecanoylphosphatidylethanolamine (MNXM7308; seedM:cpd15697)
- phosphatidylethanolamine dioctadecanoyl (MNXM733923; seedM:cpd15533)
- Phosphatidylglycerol dihexadecanoyl (MNXM734043; seedM:cpd15538)
- Phosphatidylglycerol dioctadecanoyl (MNXM737494; seedM:cpd15540)
- Monoglucosyl-1,2 dianteisoheptadecanoylglycerol (MNXM7535; seedM:cpd15741)
- Monoglucosyl-1,2 dianteisopentadecanoylglycerol (MNXM7536; seedM:cpd15744)
- Monoglucosyl-1,2 diisoheptadecanoylglycerol (MNXM7537; seedM:cpd15740)
- Monoglucosyl-1,2 diisohexadecanoylglycerol (MNXM7538; seedM:cpd15745)
- Monoglucosyl-1,2 diisopentadecanoylglycerol (MNXM7539; seedM:cpd15743)
- Monoglucosyl-1,2 diisotetradecanoylglycerol (MNXM7540; seedM:cpd15742)
- Monoglucosyl-1,2 dimyristoylglycerol (MNXM7541; seedM:cpd15738)
- Monoglucosyl-1,2 dipalmitoylglycerol (MNXM7542; seedM:cpd15737)
- Monoglucosyl-1,2 distearoylglycerol (MNXM7543; seedM:cpd15739)
- Anteisoheptadecanoyllysylphophatidylglycerol (MNXM8309; seedM:cpd15786)
- Anteisopentadecanoyllysylphophatidylglycerol (MNXM8313; seedM:cpd15789)
- Isoheptadecanoyllysylphophatidylglycerol (MNXM8762; seedM:cpd15785)
- Isohexadecanoyllysylphophatidylglycerol (MNXM8766; seedM:cpd15790)
- Isopentadecanoyllysylphophatidylglycerol (MNXM8773; seedM:cpd15788)
- Isotetradecanoyllysylphophatidylglycerol (MNXM8778; seedM:cpd15787)
- Myristoyllysylphophatidylglycerol (MNXM8895; seedM:cpd15783)
- Palmitoyllysylphophatidylglycerol (MNXM8990; seedM:cpd15782)
- Stearoyllysylphophatidylglycerol (MNXM9123; seedM:cpd15784)
- Triglucosyl-1,2 dianteisoheptadecanoylglycerol (MNXM9172; seedM:cpd15711)
- Triglucosyl-1,2 dianteisopentadecanoylglycerol (MNXM9173; seedM:cpd15714)
- Triglucosyl-1,2 diisoheptadecanoylglycerol (MNXM9174; seedM:cpd15710)
- Triglucosyl-1,2 diisohexadecanoylglycerol (MNXM9175; seedM:cpd15715)
- Triglucosyl-1,2 diisopentadecanoylglycerol (MNXM9176; seedM:cpd15713)
- Triglucosyl-1,2 diisotetradecanoylglycerol (MNXM9177; seedM:cpd15712)
- Triglucosyl-1,2 dimyristoylglycerol (MNXM9178; seedM:cpd15708)
- Triglucosyl-1,2 dipalmitoylglycerol (MNXM9179; seedM:cpd15707)
- Triglucosyl-1,2 distearoylglycerol (MNXM9180; seedM:cpd15709)

The same reaction in each source database:
- ModelSEED rxn10201 (Lipid composition reaction (B. subtilis)): 0.01816 phosphatidylethanolamine ditetradecanoyl + 0.07327 phosphatidylethanolamine dihexadecanoyl + 0.02483 phosphatidylethanolamine dioctadecanoyl + 0.005699 Phosphatidylglycerol ditetradecanoyl + 0.02308 Phosphatidylglycerol dihexadecanoyl + 0.007846 Phosphatidylglycerol dioctadecanoyl + 0.05369 Diisoheptadecanoylphosphatidylethanolamine + 0.1262 Dianteisoheptadecanoylphosphatidylethanolamine + 0.008684 Diisotetradecanoylphosphatidylethanolamine + 0.1459 Diisopentadecanoylphosphatidylethanolamine + 0.2473 Dianteisopentadecanoylphosphatidylethanolamine + 0.0341 Diisohexadecanoylphosphatidylethanolamine + 0.008709 Triglucosyl-1,2 dipalmitoylglycerol + 0.002095 Triglucosyl-1,2 dimyristoylglycerol + 0.003029 Triglucosyl-1,2 distearoylglycerol + 0.006468 Triglucosyl-1,2 diisoheptadecanoylglycerol + 0.0152 Triglucosyl-1,2 dianteisoheptadecanoylglycerol + 0.001002 Triglucosyl-1,2 diisotetradecanoylglycerol + 0.0171 Triglucosyl-1,2 diisopentadecanoylglycerol + 0.02897 Triglucosyl-1,2 dianteisopentadecanoylglycerol + 0.004053 Triglucosyl-1,2 diisohexadecanoylglycerol + 0.01694 Diisoheptadecanoylphosphatidylglycerol + 0.03982 Dianteisoheptadecanoylphosphatidylglycerol + 0.002726 Diisotetradecanoylphosphatidylglycerol + 0.04589 Diisopentadecanoylphosphatidylglycerol + 0.07776 Dianteisopentadecanoylphosphatidylglycerol + 0.01074 Diisohexadecanoylphosphatidylglycerol + 0.01447 Diglucosyl-1,2 dipalmitoylglycerol + 0.003517 Diglucosyl-1,2 dimyristoylglycerol + 0.004989 Diglucosyl-1,2 distearoylglycerol + 0.0107 Diglucosyl-1,2 diisoheptadecanoylglycerol + 0.02515 Diglucosyl-1,2 dianteisoheptadecanoylglycerol + 0.001682 Diglucosyl-1,2 diisotetradecanoylglycerol + 0.02855 Diglucosyl-1,2 diisopentadecanoylglycerol + 0.04838 Diglucosyl-1,2 dianteisopentadecanoylglycerol + 0.006735 Diglucosyl-1,2 diisohexadecanoylglycerol + 0.01119 Monoglucosyl-1,2 dipalmitoylglycerol + 0.00276 Monoglucosyl-1,2 dimyristoylglycerol + 0.003807 Monoglucosyl-1,2 distearoylglycerol + 0.008216 Monoglucosyl-1,2 diisoheptadecanoylglycerol + 0.01931 Monoglucosyl-1,2 dianteisoheptadecanoylglycerol + 0.00132 Monoglucosyl-1,2 diisotetradecanoylglycerol + 0.02224 Monoglucosyl-1,2 diisopentadecanoylglycerol + 0.03768 Monoglucosyl-1,2 dianteisopentadecanoylglycerol + 0.005208 Monoglucosyl-1,2 diisohexadecanoylglycerol + 0.002845 Palmitoyllysylphophatidylglycerol + 0.0006934 Myristoyllysylphophatidylglycerol + 0.0009777 Stearoyllysylphophatidylglycerol + 0.0021 Isoheptadecanoyllysylphophatidylglycerol + 0.004935 Anteisoheptadecanoyllysylphophatidylglycerol + 0.0003316 Isotetradecanoyllysylphophatidylglycerol + 0.005621 Isopentadecanoyllysylphophatidylglycerol + 0.009523 Anteisopentadecanoyllysylphophatidylglycerol + 0.001324 Isohexadecanoyllysylphophatidylglycerol + 0.0005977 Palmitoylcardiolipin (B. subtilis) + 0.0001484 Myristoylcardiolipin (B. subtilis) + 0.0002022 Stearoylcardiolipin (B. subtilis) + 0.0004375 Isoheptadecanoylcardiolipin (B. subtilis) + 0.001028 Anteisoheptadecanoylcardiolipin (B. subtilis) + 0.001192 Isopentadecanoylcardiolipin (B. subtilis) + 0.002019 Anteisopentadecanoylcardiolipin (B. subtilis) + 0.0002781 Isohexadecanoylcardiolipin (B. subtilis) = Lipid composition of B. subtilis
